# Equol
KEGG compound C14131
Also called: (S)-Equol

Properties:
* Formula: C15H14O3
* Exact mass: 242.0943
* Mol weight: 242.27

Reactions:
* (3S,4R)-Tetrahydrodaidzein <=> Equol (R13057)

Pathways:
* Degradation of flavonoids (map00946)
* Metabolic pathways (map01100)

Modules:
* Equol biosynthesis, daidzein => equol (M00966)

Classification:
* Lipids > PK  Polyketides > PK12 Flavonoids > PK1208 Isoflavans
* Phytochemical compounds > Flavonoids > Isoflavonoids > Isoflavanes
* Dietary phytochemicals [br08012.html] > Flavonoids

Cross-references:
* CAS: 531-95-3
* PubChem: 7846945
* LIPIDMAPS: LMPK12080003
* KNApSAcK: C00009707
* NIKKAJI: J14.375H
